Organism: Mus musculus
Source: PhosphoSitePlus regulatory sites

Modified sites with a known effect (1):
- S414 phosphorylation: SSENRFHsLPFSLTK | domain CYLD_phos_site | function: enzymatic activity, inhibited | process: cell growth, induced; apoptosis, inhibited | PMID 19481526; 34887354

Protein: Cyld (CYLD lysine 63 deubiquitinase)
Protein type: DEUBIQUITINASE; EC 3.4.19.12; Protease; Tumor suppressor; Ubiquitin conjugating system; Ubiquitin-specific protease
UniProt: Q80TQ2
